EC 2.4.1.158: 13-hydroxydocosanoate 13-beta-glucosyltransferase (BRENDA)
Reaction: UDP-glucose + 13-hydroxydocosanoate = UDP + 13-beta-D-glucosyloxydocosanoate
Class: Transferases > Glycosyltransferases > Hexosyltransferases
Synonyms: 13-glucosyloxydocosanoate 2'-beta-glucosyltransferase, glucosyltransferase, uridine diphosphoglucose-hydroxydocosanoate, UDP-glucose-13-hydroxydocosanoate glucosyltransferase, UDP-glucose:13-hydroxydocosanoic acid glucosyltransferase

Protein:
- Pseudohyphozyma bogoriensis [Breithaupt 1982]

Natural substrates and products:
- UDPglucose + 13-(beta-D-glucopyranosyl)oxydocosanoic acid methyl ester -> UDP + 13-[(2'-O-beta-D-glucopyranosyl-beta-D-glucopyranosyl)oxy]docosanoic acid methyl ester (glucosyltransferase II); Pseudohyphozyma bogoriensis [Breithaupt 1982]
- UDPglucose + 13-hydroxydocosanoic acid -> UDP + 13-(beta-D-glucopyranosyl)oxydocosanoic acid (glucosyltransferase I); Pseudohyphozyma bogoriensis [Breithaupt 1982]

Substrates and products:
- enzyme seems to be a single multifunctional protein catalyzing both transferase reactions; Pseudohyphozyma bogoriensis [Breithaupt 1982]

Inhibitors (-):
- NaCl (0.2 mM: 50% inhibition of glucosyltransferase I, 0.25 mM: 50% inhibition of glucosyltransferase II); Pseudohyphozyma bogoriensis [Breithaupt 1982]

KM:
- 0.04 mM for UDPglucose (glucosyltransferase I and II); Pseudohyphozyma bogoriensis [Breithaupt 1982]

Specific activity:
- 0.0222 µmol/min/mg (glucosyltransferase I); Pseudohyphozyma bogoriensis [Breithaupt 1982]
- 0.0242 µmol/min/mg (glucosyltransferase II); Pseudohyphozyma bogoriensis [Breithaupt 1982]

Subunits:
- monomer (1 * 52000, SDS-PAGE); Pseudohyphozyma bogoriensis [Breithaupt 1982]

Molecular weight:
- 50000 Da (gel filtration); Pseudohyphozyma bogoriensis [Breithaupt 1982]
- 52000 Da (1 * 52000, SDS-PAGE); Pseudohyphozyma bogoriensis [Breithaupt 1982]

pH optimum:
- 6.5-8 (glucosyltransferase I, within this range activity of glucosyltransferase II increases); Pseudohyphozyma bogoriensis [Breithaupt 1982]

Temperature optimum:
- 25 °C (assay at); Pseudohyphozyma bogoriensis [Breithaupt 1982]
- 30-37 °C; Pseudohyphozyma bogoriensis [Breithaupt 1982]

Temperature range:
- 5-37 °C (30°C-37°C: 100% of activity, at 5°C: 10% of maximal activity); Pseudohyphozyma bogoriensis [Breithaupt 1982]

pH stability:
- 5.9-8.1 (glucosyltransferase I and II: stable); Pseudohyphozyma bogoriensis [Breithaupt 1982]

Stability:
- glycerol, 20%, stabilizes; Pseudohyphozyma bogoriensis [Breithaupt 1982]

Storage:
- 4°C, 20% glycerol: half-life 35 days; Pseudohyphozyma bogoriensis [Breithaupt 1982]
- 4°C, without glycerol: half-life 5 days; Pseudohyphozyma bogoriensis [Breithaupt 1982]

Purification:
- partial; Pseudohyphozyma bogoriensis [Breithaupt 1982]

References:
[Breithaupt 1982] Breithaupt, T.B.; Light, R.J. Affinity chromatography and further characterization of the glucosyltransferases involved in hydroxydocosanoic acid sophoroside production in Candida bogoriensis (1982), J. Biol. Chem., 257, 9622-9628.